Hemoglobin HbA2 complex
Organism: Homo sapiens
Complex Portal accession: CPX-2419
Also called: HBA-HBD complex; HBA2-HBD complex; HBA2-HBD heterotetramer; HBA-HBD heterotetramer; adult hemoglobin HbA2 complex; Haemoglobin HbA2 complex
Assembly: Heterotetramer

Adult hemoglobin A2 (HbA2) is expressed in erythrocytes in the bone marrow. Binds oxygen in the lungs and transports it to the various peripheral tissues. Transports CO2 back from the cells to the lungs. It is a minor form and makes up about 2-3% of adult hemoglobins, first appearing in late pregnancy.

Properties: Two alpha chains and two delta chains. Each chain has a heme b group attached to it containing either an Fe2+ or Fe3+ ion. Oxygen only binds to Fe2+ ions, not Fe3+ ions. CO2 binds directly to the protein chains and therefore does not compete with oxygen binding. MW = 64 kD

Gene Ontology: hemoglobin complex (GO:0005833); carbon dioxide transport (GO:0015670); oxygen binding (GO:0019825); oxygen transporter activity (GO:0005344); carbon dioxide binding (GO:1902670); oxygen transport (GO:0015671)

Components:
1. heme (CHEBI:30413), 4 copies
2. HBD (Hemoglobin subunit delta, UniProt P02042), 2 copies
3. HBA1 (Hemoglobin subunit alpha, UniProt P69905), 2 copies

Disease: Hemoglobin H disease [MONDO:0013512]: a moderate to severe form of alpha-thalassemia (see this term) characterized by pronounced microcytic hypochromic hemolytic anemia.; Heinz body anemia [Orphanet:178330]; Alpha-thalassemia [MONDO:0011399]: an inherited hemoglobinopathy characterized by impaired synthesis of alpha-globin chains leading to a variable clinical picture depending on the number of affected alleles. Elevated concentration of HbA2 often occur in beta-thalassemia major, where there is beta-chain production failure.
PDB structures: 1si4, 1shr
Evidence: physical interaction evidence used in manual assertion (ECO:0000353)
References: PMID 15449937, PMID 11307949